Reaction: 4,5-dihydroxyphthalate carboxy-lyase (3,4-dihydroxybenzoate-forming)
KEGG reaction R01635

Equation
4,5-Dihydroxyphthalate <=> 3,4-Dihydroxybenzoate + CO2

Compounds
- CO2 (C00011, CO2)
- 3,4-Dihydroxybenzoate (C00230, C7H6O4)
- 4,5-Dihydroxyphthalate (C03233, C8H6O6)

Substrate-product pairs
- 3,4-Dihydroxybenzoate / 4,5-Dihydroxyphthalate (RC00390)

Pathways
- Polycyclic aromatic hydrocarbon degradation (map00624)
- Metabolic pathways (map01100)
- Microbial metabolism in diverse environments (map01120)

Modules
- Phthalate degradation, phthalate => protocatechuate (M00623)

Enzymes
- 4,5-dihydroxyphthalate decarboxylase (EC 4.1.1.55)

Orthologs
- 4,5-dihydroxyphthalate decarboxylase (pht5, K04102)

Cross-references
- RHEA: 24187
